Pathway figure: Metabolic pathways for methane oxidation (A) and FA synthesis (B) in M
Paper: Fatty Acid Biosynthesis Pathways in Methylomicrobium buryatense 5G(B1). Aleksandr Demidenko, et al. Front Microbiol. 2016;7:2167. PMC5222806, F1
Possible Homo sapiens genes, matched automatically to the figure's text: PDHA2, TNK2, ACACB, DLAT, EBP, ACACA, PRKG1, EDA, DLD, PDHX, PDHB, PHKA2, PMCH, PDHA1, FANCE, GAPDH, HPS1, FBXO3, ENO2, UBR5, MAEA, ENO3, ENO1, SDHD, VCAN, MCAT, ENO4, PTCRA

Caption: Metabolic pathways for methane oxidation (A) and FA synthesis (B) in M. buryatense 5G(B1) based on a gene inventory study, transcriptomic data analysis, and genome-scale modeling (De la Torre et al., ). Numbers in blue represent that particular reaction's fluxes according to the developed genome-scale model (De la Torre et al., ); numbers in black after gene names denote abundances of respective transcript normalized to an abundance of methanol dehydrogenase. Gene names coding enzymes of the methane assimilation pathways are extracted from BioCyc Database Collection (http://biocyc.org/). Enzyme EC numbers and corresponding gene IDs are listed in Table . Methane utilization starts from oxidation to methanol by methane monooxygenase enzyme in periplasm; methanol is then metabolized to formaldehyde by a periplasmic pyrroloquinoline quinone-linked methanol dehydrogenase. Formaldehyde is either oxidized to CO2 or assimilated in cytoplasm through ribulose monophosphate (RuMP) and EMP/EDD (Embden-Meyerhof-Parnas/Entner–Doudoroff) pathways (A), fraction of which are then converted through pyruvate to acetyl-CoA, a precursor for FA synthesis (B). Designations: CH4, methane; CH20, formaldehyde; CHO2, formate; H4MTP, tetrahydromethanopterin pathway; H4F, methylene tetrahydrofolate pathway; CO2, carbon dioxide; f6p, fructose 6-phosphate; acCoA, acetyl-CoA; NADH, nicotinamide adenine dinucleotide reduced; NADPH, dihydronicotinamide adenine dinucleotide phosphate reduced; ATP, adenosine-triphosphate.
